Organism: Gluconobacter oxydans (strain 621H) (Gluconobacter suboxydans)

Sub-pathway: UDP from UMP (UMPK route)
Step 1 of 1: Uridylate kinase, gene pyrH (GOX1812), UniProt Q5FPZ5, EC 2.7.4.22
  UMP + ATP = UDP + ADP [RHEA:24400]
  Regulation: Inhibited by UTP.
  Location: Cytoplasm
  Evidence for the pathway: by sequence model

Sub-pathway: CTP from UDP
Step 2 of 2: CTP synthase, gene pyrG (GOX2282), UniProt Q5FNN2, EC 6.3.4.2
  UTP + L-glutamine + ATP + H2O = CTP + L-glutamate + ADP + phosphate + 2 H(+) [RHEA:26426]
  L-glutamine + H2O = L-glutamate + NH4(+) [RHEA:15889]
  UTP + NH4(+) + ATP = CTP + ADP + phosphate + 2 H(+) [RHEA:16597]
  Regulation: Allosterically activated by GTP, when glutamine is the substrate; GTP has no effect on the reaction when ammonia is the substrate. The allosteric effector GTP functions by stabilizing the protein conformation that binds the tetrahedral intermediate(s) formed during glutamine hydrolysis. Inhibited by the product CTP, via allosteric rather than competitive inhibition.
  Evidence for the pathway: by sequence model

Pathway: CTP biosynthesis via de novo pathway (pyrimidine metabolism) in Gluconobacter oxydans (strain 621H) (Gluconobacter suboxydans).
